3-Dehydrosphinganine + FAD <=> 3-Ketosphingosine + FADH2
KEGG reaction R04092

[Equation]
3-Dehydrosphinganine + FAD <=> 3-Ketosphingosine + FADH2

[Compounds]
- FAD (C00016, C27H33N9O15P2)
- FADH2 (C01352, C27H35N9O15P2)
- 3-Dehydrosphinganine (C02934, C18H37NO2)
- 3-Ketosphingosine (C06121, C18H35NO2)

[Substrate-product pairs]
- 3-Dehydrosphinganine / 3-Ketosphingosine (RC00052)
- FAD / FADH2 (RC00126)
